# GARP tethering complex, Vps54 variant
Organism: Drosophila melanogaster
Complex Portal accession: CPX-2793
Also called: GARP I complex; GARP tethering complex, scat variant; Golgi-associated retrograde protein complex II; Glycomplexcoprotein A repetitions predominant complex

Tethering complex required for retrograde traffic from both the early and late endosomes to the Golgi during vesicle trafficking. Links the vesicle through differential SNARE interactions to the Golgi, leading to membrane fusion between late Golgi and endosomal vesicles.

Gene Ontology: retrograde transport, endosome to Golgi (GO:0042147); GARP complex (GO:0000938); endocytic recycling (GO:0032456)

Components:
Vps51 (Vacuolar protein sorting-associated protein 51 homolog, UniProt Q8MSY4)
scat (Vacuolar protein sorting-associated protein 54, UniProt Q9VLC0)
Vps52 (UniProt Q9VMQ8)
Vps53 (UniProt Q9VQY8)

Evidence: biological system reconstruction evidence based on inference from background scientific knowledge used in manual assertion (ECO:0005547)
References: PMID 25795912, PMID 25453831, PMID 25486452